Possible Homo sapiens genes, matched automatically to the figure's text: MFAP1, ADCY1, ADCY4, ADCY7, PRKAR2A, ADCY2, NT5C2, ADCY10, ADCY8, ADCY9, CFTR, SGCB, PRKACG, PDE3A, PRKACA, ADCY5, PRKACB, ADCY3, PRKAR2B, ADCY6, PRKAR1A, PRKAR1B

Caption: Exposure of human erythrocytes to PGI2 or its analogs results in activation of the heterotrimeric G protein, Gs. In this pathway activation of Gi stimulates adenylyl cyclase (AC) activity resulting in increases in 3′5′-adenosine monophosphate (cAMP) leading to activation of protein kinase A (PKA) and the cystic fibrosis transmembrane conductance regulator (CFTR). The final conduit for ATP release in response to IPR activation is the voltage dependent anion transporter (VDAC). The cAMP required for ATP release is hydrolyzed by phosphodiesterase 3 (PDE3A). Increases in intracellular cGMP, which is hydrolyzed by PDE5, inhibit the activity of PDE3A and enhance IPR-mediated ATP release. (+) = activation; (−) = inhibition.
Paper: Role of Erythrocyte-released ATP in the Regulation of Microvascular Oxygen Supply in Skeletal Muscle. Mary L. Ellsworth, et al. Acta Physiol (Oxf). ;216(3):265-276. PMC4738179, F5
Pathway figure: Role of Erythrocyte-released ATP in the Regulation of Microvascular Oxygen Supply in Skeletal Muscle
